Organism: Influenza A virus (A/AA/Huston/1945(H1N1))
EC: 3.2.1.18
Specific function: Catalyzes the removal of terminal sialic acid residues from viral and cellular glycoconjugates. Cleaves off the terminal sialic acids on the glycosylated HA during virus budding to facilitate virus release. Additionally helps virus spread through the circulation by further removing sialic acids from the cell surface. These cleavages prevent self-aggregation and ensure the efficient spread of the progeny virus from cell to cell. Otherwise, infection would be limited to one round of replication. Described as a receptor-destroying enzyme because it cleaves a terminal sialic acid from the cellular receptors. May facilitate viral invasion of the upper airways by cleaving the sialic acid moieties on the mucin of the airway epithelial cells. Likely to plays a role in the budding process through its association with lipid rafts during intracellular transport. May additionally display a raft-association independent effect on budding. Plays a role in the determination of host range restriction on replication and virulence. Sialidase activity in late endosome/lysosome traffic seems to enhance virus replication.
Domains: Neur (PF00064)

Gene Ontology:
Biological process: carbohydrate metabolic process; viral budding from plasma membrane
Cellular component: host cell plasma membrane; integral to membrane; virion membrane
Molecular function: exo-alpha-(2->8)-sialidase activity; exo-alpha-(2->6)-sialidase activity; exo-alpha-(2->3)-sialidase activity; metal ion binding

Protein: Neuraminidase (gene NA, UniProt A4U6V5, HMDBP14381)